picoxystrobin
Cricetulus griseus, Comparative Toxicogenomics Database, MeSH C556557

Interactions in context:
- picoxystrobin inhibits the reaction [Doxycycline results in increased activity of RORC protein] (PMID 30818834)
